Excitatory Amino Acid Agents
Mus musculus, Comparative Toxicogenomics Database, MeSH D018683

Excitatory Amino Acid Agents results in increased phosphorylation of protein:
- Jun, Map2k4, Mapk8, Mapk9 (PMID 20955365)
- Mapk1, Mapk3 (PMID 21320410)

Excitatory Amino Acid Agents results in increased expression of protein:
- Gadd45a, Mapk8, Trp53 (PMID 20955365)
- Ptgs2 (PMID 16012341)

Excitatory Amino Acid Agents results in increased expression of mRNA:
- Gadd45a (PMID 20955365)
- Ptgs2 (PMID 16012341)

Excitatory Amino Acid Agents results in increased activity of protein:
- Casp3 (PMID 16371440)

Excitatory Amino Acid Agents results in increased localization of protein:
- Rela (PMID 16371440)

Interactions in context:
- ADARB1 protein inhibits the reaction [Fluoxetine inhibits the reaction [Excitatory Amino Acid Agents results in increased phosphorylation of MAPK1 protein]] (PMID 21320410)
- ADARB1 protein inhibits the reaction [Fluoxetine inhibits the reaction [Excitatory Amino Acid Agents results in increased phosphorylation of MAPK3 protein]] (PMID 21320410)
- APP protein results in decreased uptake of Excitatory Amino Acid Agents (PMID 20816828)
- HMOX2 gene mutant form promotes the reaction [Excitatory Amino Acid Agents results in increased activity of CASP3 protein] (PMID 16371440)
- CTNNB1 protein promotes the reaction [Resveratrol results in decreased susceptibility to Excitatory Amino Acid Agents] (PMID 20542495)
- [Resveratrol co-treated with Excitatory Amino Acid Agents] results in increased stability of CTNNB1 protein (PMID 20542495)
- GADD45A protein results in increased susceptibility to Excitatory Amino Acid Agents (PMID 20955365)
- MAP2K4 protein promotes the reaction [Excitatory Amino Acid Agents results in increased expression of GADD45A protein] (PMID 20955365)
- MAPK8 protein promotes the reaction [Excitatory Amino Acid Agents results in increased expression of GADD45A protein] (PMID 20955365)
- pifithrin inhibits the reaction [Excitatory Amino Acid Agents results in increased expression of GADD45A mRNA] (PMID 20955365)
- pyrazolanthrone inhibits the reaction [Excitatory Amino Acid Agents results in increased expression of GADD45A mRNA] (PMID 20955365)
- TRP53 protein promotes the reaction [Excitatory Amino Acid Agents results in increased expression of GADD45A mRNA] (PMID 20955365)
- TRP53 protein promotes the reaction [Excitatory Amino Acid Agents results in increased expression of GADD45A protein] (PMID 20955365)
- [Resveratrol co-treated with Excitatory Amino Acid Agents] results in increased phosphorylation of and results in decreased activity of GSK3B protein (PMID 20542495)
- HMOX2 gene mutant form promotes the reaction [Excitatory Amino Acid Agents results in increased localization of RELA protein] (PMID 16371440)
- HMOX2 protein results in increased susceptibility to Excitatory Amino Acid Agents (PMID 12176107)
- HMOX2 results in decreased susceptibility to Excitatory Amino Acid Agents (PMID 16371440)
- Cocaine affects the reaction [HOMER2 mutant form results in decreased secretion of Excitatory Amino Acid Agents] (PMID 15545022)
- HOMER2 mutant form results in decreased secretion of Excitatory Amino Acid Agents (PMID 15545022)
- HTR2B protein inhibits the reaction [Fluoxetine inhibits the reaction [Excitatory Amino Acid Agents results in increased phosphorylation of MAPK1 protein]] (PMID 21320410)
- HTR2B protein inhibits the reaction [Fluoxetine inhibits the reaction [Excitatory Amino Acid Agents results in increased phosphorylation of MAPK3 protein]] (PMID 21320410)
- MAP2K4 protein promotes the reaction [Excitatory Amino Acid Agents results in increased phosphorylation of JUN protein] (PMID 20955365)
- MAP2K4 protein results in increased susceptibility to Excitatory Amino Acid Agents (PMID 20955365)
- Fluoxetine inhibits the reaction [Excitatory Amino Acid Agents results in increased phosphorylation of MAPK1 protein] (PMID 21320410)
- Fluoxetine inhibits the reaction [Excitatory Amino Acid Agents results in increased phosphorylation of MAPK3 protein] (PMID 21320410)
- Excitatory Amino Acid Agents results in increased phosphorylation of and results in increased activity of MAPK8 protein (PMID 20542495)
- MAPK8 protein promotes the reaction [Excitatory Amino Acid Agents results in increased expression of TRP53 protein] (PMID 20955365)
- MAPK8 protein results in increased susceptibility to Excitatory Amino Acid Agents (PMID 20955365)
- Resveratrol inhibits the reaction [Excitatory Amino Acid Agents results in increased phosphorylation of and results in increased activity of MAPK8 protein] (PMID 20542495)
- Excitatory Amino Acid Agents results in increased phosphorylation of and results in increased activity of MAPK9 protein (PMID 20542495)
- Resveratrol inhibits the reaction [Excitatory Amino Acid Agents results in increased phosphorylation of and results in increased activity of MAPK9 protein] (PMID 20542495)
- PARP1 protein affects the reaction [Zinc results in decreased uptake of Excitatory Amino Acid Agents] (PMID 17728843)
- PIK3CA protein promotes the reaction [Resveratrol results in decreased susceptibility to Excitatory Amino Acid Agents] (PMID 20542495)
- Vitamin E inhibits the reaction [Excitatory Amino Acid Agents results in increased expression of PTGS2 mRNA] (PMID 16012341)
- Vitamin E inhibits the reaction [Excitatory Amino Acid Agents results in increased expression of PTGS2 protein] (PMID 16012341)
- [Resveratrol co-treated with Excitatory Amino Acid Agents] results in increased expression of SOD2 protein (PMID 20542495)
- SOD2 protein promotes the reaction [Resveratrol results in decreased susceptibility to Excitatory Amino Acid Agents] (PMID 20542495)
- SOD2 protein results in decreased susceptibility to Excitatory Amino Acid Agents (PMID 20542495)
- SYN2 mutant form results in decreased secretion of Excitatory Amino Acid Agents (PMID 18701217)
- Acetylcysteine inhibits the reaction [[Excitatory Amino Acid Agents results in increased abundance of Reactive Oxygen Species] which results in increased activity of TRP53 protein] (PMID 20955365)
- Acetylcysteine inhibits the reaction [[Excitatory Amino Acid Agents results in increased abundance of Reactive Oxygen Species] which results in increased expression of TRP53 mRNA] (PMID 20955365)
- Acetylcysteine inhibits the reaction [[Excitatory Amino Acid Agents results in increased abundance of Reactive Oxygen Species] which results in increased expression of TRP53 protein] (PMID 20955365)
- Excitatory Amino Acid Agents results in increased phosphorylation of and affects the localization of and results in increased activity of TRP53 protein (PMID 20955365)
- TRP53 protein results in increased susceptibility to Excitatory Amino Acid Agents (PMID 20955365)

Effects on cell and tissue processes:
- Excitatory Amino Acid Agents results in increased cell death, in Hippocampus, Neurons (PMID 16012341)
- Vitamin E inhibits the reaction [Excitatory Amino Acid Agents results in increased cell death], in Hippocampus, Neurons (PMID 16012341)
- Excitatory Amino Acid Agents results in increased cell population proliferation, in Adipose Tissue (PMID 3183780)
